Fur regulon
Shewanella amazonensis SB2B, RegPrecise 3

Biological process: Iron homeostasis
Effector: Iron ion, (Fe2+)
Regulator family: FUR
Regulator locus tag: Sama_1434
Regulog: Fur - Shewanellaceae
Regulator type: Transcription factor
Regulation mode: repressor (activator)
Size: 43 genes in 24 operons
Method: comparative genomics reconstruction; positions are relative to the first gene's start codon

Regulated operons:
Operon Sama_1718
  Site: GAATAACAACCGTTCGCATTT at -32 (score 4.8)
  Sama_1718: Two component transcriptional regulator, Winged helix family
Operon Sama_1270
  Site: GACTGAGAATGGTTTTCATTT at -60 (score 5.4)
  Sama_1270: Hypothetical protein
Operon SO4423.1
  Site: CATTGAGAGTAATTATCATTA at -54 (score 5)
  SO4423.1 (Sama_1394): TonB-dependent ferric achromobactin receptor
Operon Sama_3636
  Site: AAGTGATAACTATTATCATTT at -50 (score 5.9)
  Sama_3636: Conserved hypothetical inner membrane protein
Operon Sfri_4035-Sama_0588-COG3182
  Site: CAATGCGAATCGTTTGCATTT at -84 (score 5.1)
  Sfri_4035 (Sama_0589): Conserved hypothetical signal peptide protein, possibly porin
  Sama_0588: FMN-binding domain-containing protein
  COG3182 (Sama_0587): PepSY-associated TM helix domain-containing protein
Operon Sama_2470
  Site: TATTGATAATAATTATCAATT at -52 (score 5.9)
  Sama_2470: Hypothetical inner membrane protein
Operon Sden_3064-piuB
  Site: TAATGATAATTATTTTTATTT at -65 (score 6)
  Sden_3064 (Sama_3412): TonB-dependent receptor
  piuB (Sama_3413): Uncharacterized iron-regulated membrane protein, PiuB
Operon bfr2-bfr1
  Site: CAATAAGAATAATTAGCCTTT at -122 (score 4.7)
  bfr2 (Sama_2530): Bacterioferritin subunit 2
  bfr1 (Sama_2529): Bacterioferritin subunit 1
Operon bfd
  Site: TGATGAGAACGGTTTTTATTT at -59 (score 5.5)
  bfd (Sama_3040): Bacterioferritin-associated ferredoxin
Operon mtrD-mtrE-mtrF-omcA
  Sites: TAACGATAATAATTTTCAATT at -297 (score 5.6); AAATCAGACTAATTATTAATA at -150 (score 4.7)
  mtrD (Sama_1213): Periplasmic decaheme cytochrome c, MtrD
  mtrE (Sama_1212): Outer membrane protein, MtrE
  mtrF (Sama_1211): Surface localized decaheme cytochrome c lipoprotein, MtrF
  omcA (Sama_1210): Surface localized decaheme cytochrome c lipoprotein, OmcA
Operon Sama_0590
  Site: AAATGATAACTATTGTCATTA at -2 (score 5.9)
  Sama_0590: TonB-dependent receptor
Operon Sama_1866
  Site: TAATGCGAATCATTTTTATTT at -40 (score 5.6)
  Sama_1866: Probable two-component system sensor kinase
Operon ftn
  Site: TAATGATAAGTGTTACTATTT at -113 (score 5.1)
  ftn (Sama_0141): Ferritin, Ftn
Operon feoA-feoB
  Site: AATTGAAAATTATTATCGTTA at -119 (score 5.6)
  feoA (Sama_1214): Ferrous iron transport protein A
  feoB (Sama_1215): Ferrous iron transport protein B
Operon Sama_2808-Sama_2809-Sama_2810
  Site: TGGTGAGAATTACTCTCAATT at -73 (score 4.8)
  Sama_2808: Inner membrane protein with PepSY TM helix
  Sama_2809: Putative exported protein
  Sama_2810: putative exported protein
Operon fbpA-fbpB-fbpC
  Site: TAGTGATAATAATTATCATTA at -57 (score 5.8)
  fbpA (Sama_0666): ABC iron(III) transporter, periplasmic ligand-binding subunit, FbpA
  fbpB (Sama_0667): ABC iron(III) transporter, inner membrane subunit, FbpB
  fbpC (Sama_0668): ABC iron(III) transporter, ATPase subunit, FbpC
Operon Sama_2875
  Site: AATTGAGAATTATTCTCAACA at -68 (score 5.7)
  Sama_2875: TonB-dependent siderophore receptor
Operon Sama_2655-Sama_2656-Sama_2657-Sama_2658
  Site: TAATGCGAACTATTTTCATAT at -84 (score 5.4)
  Sama_2655: Conserved hypothetical protein
  Sama_2656: FMN-binding domain protein
  Sama_2657: ApbE family protein, putative
  Sama_2658: Hypothetical protein
Operon Sfri_2008
  Site: ATATGATAACTATTCTCATTT at -52 (score 6)
  Sfri_2008 (Sama_1788): Hypothetical protein
Operon Sama_3412-piuB
  Site: TAATGATAATTATTTTTATTT at -65 (score 6)
  Sama_3412: TonB-dependent siderophore receptor
  piuB (Sama_3413): Iron-uptake factor PiuB
Operon Sama_0949-yceI
  Site: AGATGAAAACCATTCTCGTTA at -38 (score 5.4)
  Sama_0949: Cytochrome B561
  yceI (Sama_0950): Protein yceI precursor
Operon Sama_3409-Sama_3410-Sama_3411
  Site: AATTGAGAATGTTTATCATTT at -72 (score 5.8)
  Sama_3409: Conserved hypothetical protein
  Sama_3410: Iron-regulated membrane protein
  Sama_3411: Conserved hypothetical inner membrane protein
Operon Sama_1896
  Site: TAATGAGATTTATTTGCATTA at -42 (score 5.5)
  Sama_1896: Signalling protein with EAL domain
Operon Sama_3641
  Site: AAATGCTAATCATTATCAATT at -73 (score 5.9)
  Sama_3641: TonB-dependent siderophore receptor
